A KEGG reference pathway (all organisms) (part 1 of 4)

Reaction sequence 1
1. Uroporphyrinogen III => Precorrin 2. Reaction R03194: 2 S-Adenosyl-L-methionine + Uroporphyrinogen III <=> 2 S-Adenosyl-L-homocysteine + Precorrin 2 [EC 2.1.1.107]. Catalysed by uroporphyrin-III C-methyltransferase (MET1, K00589); uroporphyrin-III C-methyltransferase / precorrin-2 dehydrogenase / sirohydrochlorin ferrochelatase (cysG, K02302); uroporphyrin-III C-methyltransferase (cobA, K02303); uroporphyrin-III C-methyltransferase (hemX, K02496); uroporphyrinogen III methyltransferase / synthase (cobA-hemD, K13542); uroporphyrinogen III methyltransferase / synthase (hemDX, K13543).
2. Precorrin 2 => Sirohydrochlorin. Reaction R03947: Precorrin 2 + NAD+ <=> Sirohydrochlorin + NADH + H+ [EC 1.3.1.76]. Catalysed by uroporphyrin-III C-methyltransferase / precorrin-2 dehydrogenase / sirohydrochlorin ferrochelatase (cysG, K02302); precorrin-2 dehydrogenase / sirohydrochlorin ferrochelatase (MET8, K02304); precorrin-2 dehydrogenase (sirC, K24866).
3. Sirohydrochlorin => Cobalt-sirohydrochlorin. Reaction R05807: Sirohydrochlorin + Cobalt ion <=> Cobalt-sirohydrochlorin + 2 H+ [EC 4.99.1.3]. Catalysed by sirohydrochlorin cobaltochelatase (cbiK, K02190); sirohydrochlorin cobaltochelatase (cbiX, K03795); sirohydrochlorin cobalto/nickelchelatase (cfbA, K22011).
4. Cobalt-sirohydrochlorin => Cobalt-factor III. Reaction R05808: Cobalt-sirohydrochlorin + S-Adenosyl-L-methionine <=> Cobalt-factor III + S-Adenosyl-L-homocysteine [EC 2.1.1.151]. Catalysed by precorrin-2/cobalt-factor-2 C20-methyltransferase (cobI-cbiL, K03394); precorrin-2 C20-methyltransferase / precorrin-3B C17-methyltransferase (cobIJ, K13540).
5. Cobalt-factor III => Cobalt-precorrin 4. Reaction R11580: S-Adenosyl-L-methionine + Cobalt-factor III + Reduced acceptor <=> S-Adenosyl-L-homocysteine + Cobalt-precorrin 4 + Acceptor [EC 2.1.1.272]. Catalysed by precorrin-3B C17-methyltransferase / cobalt-factor III methyltransferase (cobJ, cbiH, K05934); cobalt-precorrin 5A hydrolase / cobalt-factor III methyltransferase / precorrin-3B C17-methyltransferase (cbiGH-cobJ, K13541); cobalt-factor III methyltransferase (cbiH60, K21479).
6. Cobalt-precorrin 4 => Cobalt-precorrin 5A. Reaction R05810: Cobalt-precorrin 4 + S-Adenosyl-L-methionine <=> Cobalt-precorrin 5A + S-Adenosyl-L-homocysteine [EC 2.1.1.271]. Catalysed by precorrin-4/cobalt-precorrin-4 C11-methyltransferase (cobM, cbiF, K05936).
7. Cobalt-precorrin 5A => Cobalt-precorrin 5B. Reaction R07772: Cobalt-precorrin 5A + H2O <=> Cobalt-precorrin 5B + Acetaldehyde [EC 3.7.1.12]. Catalysed by cobalt-precorrin 5A hydrolase (cbiG, K02189); cobalt-precorrin 5A hydrolase / cobalt-factor III methyltransferase / precorrin-3B C17-methyltransferase (cbiGH-cobJ, K13541).
8. Cobalt-precorrin 5B => Cobalt-precorrin 6. Reaction R07773: Cobalt-precorrin 5B + S-Adenosyl-L-methionine <=> Cobalt-precorrin 6 + S-Adenosyl-L-homocysteine [EC 2.1.1.195]. Catalysed by cobalt-precorrin-5B (C1)-methyltransferase (cbiD, K02188).
9. Cobalt-precorrin 6 => Cobalt-dihydro-precorrin 6. Reaction R05812: Cobalt-precorrin 6 + NADH + H+ <=> Cobalt-dihydro-precorrin 6 + NAD+ [EC 1.3.1.106]. Catalysed by precorrin-6A/cobalt-precorrin-6A reductase (cobK-cbiJ, K05895).
10. Cobalt-dihydro-precorrin 6 => Cobalt-precorrin 7. Reaction R07774: Cobalt-dihydro-precorrin 6 + S-Adenosyl-L-methionine <=> Cobalt-precorrin 7 + S-Adenosyl-L-homocysteine + CO2 [EC 2.1.1.196]. Catalysed by precorrin-6B C5,15-methyltransferase / cobalt-precorrin-6B C5,C15-methyltransferase (cobL-cbiET, K00595); cobalt-precorrin-6B (C15)-methyltransferase (cbiT, K02191).
11. Cobalt-precorrin 7 => Cobalt-precorrin 8. Reaction R07775: Cobalt-precorrin 7 + S-Adenosyl-L-methionine <=> Cobalt-precorrin 8 + S-Adenosyl-L-homocysteine [EC 2.1.1.289]. Catalysed by precorrin-6B C5,15-methyltransferase / cobalt-precorrin-6B C5,C15-methyltransferase (cobL-cbiET, K00595); cobalt-precorrin-7 (C5)-methyltransferase (cbiE, K03399).
12. Reaction R05814: Cobalt-precorrin 8 <=> Cobyrinate [EC 5.4.99.60]. Catalysed by precorrin-8X/cobalt-precorrin-8 methylmutase (cobH-cbiC, K06042).
13. Cobyrinate => Cob(II)yrinate a,c diamide. Reaction R05815: Cobyrinate + 2 L-Glutamine + 2 ATP + 2 H2O <=> Cob(II)yrinate a,c diamide + 2 L-Glutamate + 2 ADP + 2 Orthophosphate [EC 6.3.5.11]. Catalysed by cobyrinic acid a,c-diamide synthase (cobB-cbiA, K02224).

Reaction sequence 2
1. Reaction R01717: Chorismate <=> Isochorismate [EC 5.4.4.2]. Catalysed by menaquinone-specific isochorismate synthase (menF, K02552); isochorismate synthase / 2-succinyl-5-enolpyruvyl-6-hydroxy-3-cyclohexene-1-carboxylate synthase / 2-succinyl-6-hydroxy-2,4-cyclohexadiene-1-carboxylate synthase / o-succinylbenzoate synthase (PHYLLO, K14759).
2. Isochorismate => 2-Succinyl-5-enolpyruvyl-6-hydroxy-3-cyclohexene-1-carboxylate. Reaction R08165: Isochorismate + 2-Oxoglutarate <=> 2-Succinyl-5-enolpyruvyl-6-hydroxy-3-cyclohexene-1-carboxylate + CO2 [EC 2.2.1.9]. Catalysed by 2-succinyl-5-enolpyruvyl-6-hydroxy-3-cyclohexene-1-carboxylate synthase (menD, K02551); isochorismate synthase / 2-succinyl-5-enolpyruvyl-6-hydroxy-3-cyclohexene-1-carboxylate synthase / 2-succinyl-6-hydroxy-2,4-cyclohexadiene-1-carboxylate synthase / o-succinylbenzoate synthase (PHYLLO, K14759).
3. 2-Succinyl-5-enolpyruvyl-6-hydroxy-3-cyclohexene-1-carboxylate => (1R,6R)-6-Hydroxy-2-succinylcyclohexa-2,4-diene-1-carboxylate. Reaction R08166: 2-Succinyl-5-enolpyruvyl-6-hydroxy-3-cyclohexene-1-carboxylate <=> (1R,6R)-6-Hydroxy-2-succinylcyclohexa-2,4-diene-1-carboxylate + Pyruvate [EC 4.2.99.20]. Catalysed by 2-succinyl-6-hydroxy-2,4-cyclohexadiene-1-carboxylate synthase (menH, K08680); isochorismate synthase / 2-succinyl-5-enolpyruvyl-6-hydroxy-3-cyclohexene-1-carboxylate synthase / 2-succinyl-6-hydroxy-2,4-cyclohexadiene-1-carboxylate synthase / o-succinylbenzoate synthase (PHYLLO, K14759).
4. (1R,6R)-6-Hydroxy-2-succinylcyclohexa-2,4-diene-1-carboxylate => 2-Succinylbenzoate. Reaction R04031: 2-Succinylbenzoate + H2O <=> (1R,6R)-6-Hydroxy-2-succinylcyclohexa-2,4-diene-1-carboxylate [EC 4.2.1.113]. Catalysed by o-succinylbenzoate synthase (menC, K02549); isochorismate synthase / 2-succinyl-5-enolpyruvyl-6-hydroxy-3-cyclohexene-1-carboxylate synthase / 2-succinyl-6-hydroxy-2,4-cyclohexadiene-1-carboxylate synthase / o-succinylbenzoate synthase (PHYLLO, K14759).
5. 2-Succinylbenzoate => 2-Succinylbenzoyl-CoA. Reaction R04030: ATP + 2-Succinylbenzoate + CoA <=> AMP + Diphosphate + 2-Succinylbenzoyl-CoA [EC 6.2.1.26]. Catalysed by o-succinylbenzoate---CoA ligase (menE, K01911); o-succinylbenzoate---CoA ligase (AAE14, K14760).
6. 2-Succinylbenzoyl-CoA => 1,4-Dihydroxy-2-naphthoyl-CoA. Reaction R07263: 2-Succinylbenzoyl-CoA <=> 1,4-Dihydroxy-2-naphthoyl-CoA + H2O [EC 4.1.3.36]. Catalysed by naphthoate synthase (menB, K01661).
7. 1,4-Dihydroxy-2-naphthoyl-CoA => 1,4-Dihydroxy-2-naphthoate. Reaction R07262: 1,4-Dihydroxy-2-naphthoyl-CoA + H2O <=> 1,4-Dihydroxy-2-naphthoate + CoA [EC 3.1.2.28]. Catalysed by 1,4-dihydroxy-2-naphthoyl-CoA hydrolase (K12073); 1,4-dihydroxy-2-naphthoyl-CoA hydrolase (menI, DHNAT, K19222).
8. Reaction R12254: 1,4-Dihydroxy-2-naphthoate <=> 2-Carboxy-1,4-naphthoquinone.
9. 2-Carboxy-1,4-naphthoquinone + Phytyl diphosphate => 2-Phytyl-1,4-naphthoquinone. Reaction R12255: Phytyl diphosphate + 2-Carboxy-1,4-naphthoquinone <=> 2-Phytyl-1,4-naphthoquinone + Diphosphate + CO2 [EC 2.5.1.130]. Catalysed by 2-carboxy-1,4-naphthoquinone phytyltransferase (ABC4, menA, K23094).
10. 2-Phytyl-1,4-naphthoquinone => Demethylphylloquinol. Reaction R11061: 2-Phytyl-1,4-naphthoquinone + NADPH + H+ <=> Demethylphylloquinol + NADP+ [EC 1.6.5.12]. Catalysed by demethylphylloquinone reductase (NDC1, ndbB, K17872).
11. Demethylphylloquinol => Phylloquinol. Reaction R04994: Demethylphylloquinol + S-Adenosyl-L-methionine <=> Phylloquinol + S-Adenosyl-L-homocysteine [EC 2.1.1.329]. Catalysed by demethylphylloquinol methyltransferase (MENG, menG, K23095).

Reaction sequence 3
1. Uroporphyrinogen III => Precorrin 2. Reaction R03194 (MET1, cysG, cobA, hemX, cobA-hemD, hemDX), as in step 1 of reaction sequence 1.
2. Precorrin 2 => Precorrin 3A. Reaction R03948: S-Adenosyl-L-methionine + Precorrin 2 <=> S-Adenosyl-L-homocysteine + Precorrin 3A + H+ [EC 2.1.1.130]. Catalysed by precorrin-2/cobalt-factor-2 C20-methyltransferase (cobI-cbiL, K03394); precorrin-2 C20-methyltransferase / precorrin-3B C17-methyltransferase (cobIJ, K13540).
3. Precorrin 3A => Precorrin 3B. Reaction R05217: Precorrin 3A + Oxygen + NADH + H+ <=> Precorrin 3B + NAD+ + H2O [EC 1.14.13.83]. Catalysed by precorrin-3B synthase (cobG, K02229).
4. Precorrin 3B => Precorrin 4. Reaction R05180: S-Adenosyl-L-methionine + Precorrin 3B <=> S-Adenosyl-L-homocysteine + Precorrin 4 [EC 2.1.1.131]. Catalysed by precorrin-3B C17-methyltransferase / cobalt-factor III methyltransferase (cobJ, cbiH, K05934); precorrin-2 C20-methyltransferase / precorrin-3B C17-methyltransferase (cobIJ, K13540); cobalt-precorrin 5A hydrolase / cobalt-factor III methyltransferase / precorrin-3B C17-methyltransferase (cbiGH-cobJ, K13541).
5. Precorrin 4 => Precorrin 5. Reaction R05181: S-Adenosyl-L-methionine + Precorrin 4 <=> S-Adenosyl-L-homocysteine + Precorrin 5 [EC 2.1.1.133]. Catalysed by precorrin-4/cobalt-precorrin-4 C11-methyltransferase (cobM, cbiF, K05936).
6. Precorrin 5 => Precorrin 6X. Reaction R05219: Precorrin 6X + Acetate + S-Adenosyl-L-homocysteine <=> Precorrin 5 + S-Adenosyl-L-methionine + H2O [EC 2.1.1.152]. Catalysed by precorrin-6A synthase (cobF, K02228).
7. Precorrin 6X => Precorrin 6Y. Reaction R05150: Precorrin 6Y + NADP+ <=> Precorrin 6X + NADPH + H+ [EC 1.3.1.54]. Catalysed by precorrin-6A/cobalt-precorrin-6A reductase (cobK-cbiJ, K05895).
8. Precorrin 6Y => Precorrin 8X. Reaction R05149: 2 S-Adenosyl-L-methionine + Precorrin 6Y <=> 2 S-Adenosyl-L-homocysteine + Precorrin 8X + CO2 [EC 2.1.1.132]. Catalysed by precorrin-6B C5,15-methyltransferase / cobalt-precorrin-6B C5,C15-methyltransferase (cobL-cbiET, K00595).
9. Reaction R05177: Precorrin 8X <=> Hydrogenobyrinate [EC 5.4.99.61]. Catalysed by precorrin-8X/cobalt-precorrin-8 methylmutase (cobH-cbiC, K06042).
10. Hydrogenobyrinate => Hydrogenobyrinate a,c diamide. Reaction R05224: Hydrogenobyrinate + 2 L-Glutamine + 2 ATP + 2 H2O <=> Hydrogenobyrinate a,c diamide + 2 Orthophosphate + 2 L-Glutamate + 2 ADP [EC 6.3.5.9]. Catalysed by cobyrinic acid a,c-diamide synthase (cobB-cbiA, K02224).
11. Hydrogenobyrinate a,c diamide => Cob(II)yrinate a,c diamide. Reaction R05227: Hydrogenobyrinate a,c diamide + Cobalt ion + ATP + H2O <=> Cob(II)yrinate a,c diamide + Orthophosphate + ADP + H+ [EC 6.6.1.2]. Catalysed by cobaltochelatase CobN (cobN, K02230); cobaltochelatase CobS (cobS, K09882); cobaltochelatase CobT (cobT, K09883).

Reaction sequence 4
1. L-Glutamate => L-Glutamyl-tRNA(Glu). Reaction R05578: tRNA(Glu) + L-Glutamate + ATP <=> L-Glutamyl-tRNA(Glu) + Diphosphate + AMP [EC 6.1.1.17, 6.1.1.24]. Catalysed by glutamyl-tRNA synthetase (EARS, gltX, K01885); nondiscriminating glutamyl-tRNA synthetase (gltX, K09698); bifunctional glutamyl/prolyl-tRNA synthetase (EPRS, K14163).
2. L-Glutamyl-tRNA(Glu) => (S)-4-Amino-5-oxopentanoate. Reaction R04109: L-Glutamyl-tRNA(Glu) + NADPH + H+ <=> (S)-4-Amino-5-oxopentanoate + tRNA(Glu) + NADP+ [EC 1.2.1.70]. Catalysed by glutamyl-tRNA reductase (hemA, K02492).
3. (S)-4-Amino-5-oxopentanoate => 5-Aminolevulinate. Reaction R02272: 5-Aminolevulinate <=> (S)-4-Amino-5-oxopentanoate [EC 5.4.3.8]. Catalysed by glutamate-1-semialdehyde 2,1-aminomutase (hemL, K01845).
4. 5-Aminolevulinate => Porphobilinogen. Reaction R00036: 2 5-Aminolevulinate <=> Porphobilinogen + 2 H2O [EC 4.2.1.24]. Catalysed by porphobilinogen synthase (hemB, ALAD, K01698).
5. Porphobilinogen => Hydroxymethylbilane. Reaction R00084: 4 Porphobilinogen + H2O <=> Hydroxymethylbilane + 4 Ammonia [EC 2.5.1.61]. Catalysed by hydroxymethylbilane synthase (hemC, HMBS, K01749).
6. Hydroxymethylbilane => Uroporphyrinogen III. Reaction R03165: Hydroxymethylbilane <=> Uroporphyrinogen III + H2O [EC 4.2.1.75]. Catalysed by uroporphyrinogen-III synthase (hemD, UROS, K01719); uroporphyrinogen III methyltransferase / synthase (cobA-hemD, K13542); uroporphyrinogen III methyltransferase / synthase (hemDX, K13543).
7. Uroporphyrinogen III => Coproporphyrinogen III. Reaction R03197: Uroporphyrinogen III <=> Coproporphyrinogen III + 4 CO2 [EC 4.1.1.37]. Catalysed by uroporphyrinogen decarboxylase (hemE, UROD, K01599).
8. Coproporphyrinogen III => Protoporphyrinogen IX. Reaction R03220: Coproporphyrinogen III + Oxygen <=> Protoporphyrinogen IX + 2 CO2 + 2 H2O [EC 1.3.3.3]. Catalysed by coproporphyrinogen III oxidase (CPOX, hemF, K00228). Alternatively: Reaction R06895: Coproporphyrinogen III + 2 S-Adenosyl-L-methionine <=> Protoporphyrinogen IX + 2 CO2 + 2 L-Methionine + 2 5'-Deoxyadenosine [EC 1.3.98.3]. Catalysed by oxygen-independent coproporphyrinogen III oxidase (hemN, hemZ, K02495).
9. Protoporphyrinogen IX => Protoporphyrin. Reaction R03222: Protoporphyrinogen IX + 3 Oxygen <=> Protoporphyrin + 3 Hydrogen peroxide [EC 1.3.3.4]. Catalysed by protoporphyrinogen/coproporphyrinogen III oxidase (PPOX, hemY, K00231). Alternatively: Reaction R09489: Protoporphyrinogen IX + 3 Quinone <=> Protoporphyrin + 3 Hydroquinone [EC 1.3.5.3]. Catalysed by menaquinone-dependent protoporphyrinogen oxidase (hemG, K00230). Alternatively: Reaction R12605: Protoporphyrinogen IX + 3 Acceptor <=> Protoporphyrin + 3 Reduced acceptor [EC 1.3.99.-]. Catalysed by protoporphyrinogen IX oxidase (hemJ, K08973).
10. Protoporphyrin => Heme. Reaction R00310: Protoporphyrin + Fe2+ <=> Heme + 2 H+ [EC 4.98.1.1]. Catalysed by protoporphyrin/coproporphyrin ferrochelatase (hemH, FECH, K01772).

Reaction sequence 5
1. Malonyl-[acyl-carrier protein] => Malonyl-[acp] methyl ester. Reaction R09543: S-Adenosyl-L-methionine + Malonyl-[acyl-carrier protein] <=> S-Adenosyl-L-homocysteine + Malonyl-[acp] methyl ester [EC 2.1.1.197]. Catalysed by malonyl-CoA O-methyltransferase (bioC, K02169).
2. Malonyl-[acp] methyl ester => 3-Ketoglutaryl-[acp] methyl ester. Reaction R10115: Malonyl-[acp] methyl ester + Malonyl-[acyl-carrier protein] <=> 3-Ketoglutaryl-[acp] methyl ester + CO2 + Acyl-carrier protein [EC 2.3.1.179, 2.3.1.41]. Catalysed by 3-oxoacyl-[acyl-carrier-protein] synthase I (fabB, K00647); 3-oxoacyl-[acyl-carrier-protein] synthase II (fabF, OXSM, K09458).
3. 3-Ketoglutaryl-[acp] methyl ester => 3-Hydroxyglutaryl-[acp] methyl ester. Reaction R10116: 3-Ketoglutaryl-[acp] methyl ester + NADPH + H+ <=> 3-Hydroxyglutaryl-[acp] methyl ester + NADP+ [EC 1.1.1.100]. Catalysed by 3-oxoacyl-[acyl-carrier protein] reductase (fabG, OAR1, K00059).
4. 3-Hydroxyglutaryl-[acp] methyl ester => Enoylglutaryl-[acp] methyl ester. Reaction R10117: 3-Hydroxyglutaryl-[acp] methyl ester <=> Enoylglutaryl-[acp] methyl ester + H2O [EC 4.2.1.59]. Catalysed by 3-hydroxyacyl-[acyl-carrier-protein] dehydratase (fabZ, K02372).
5. Enoylglutaryl-[acp] methyl ester => Glutaryl-[acp] methyl ester. Reaction R10118: Enoylglutaryl-[acp] methyl ester + NADPH + H+ <=> Glutaryl-[acp] methyl ester + NADP+ [EC 1.3.1.10]. Catalysed by enoyl-[acyl-carrier protein] reductase I (fabI, K00208).
6. Glutaryl-[acp] methyl ester => 3-Ketopimeloyl-[acp] methyl ester. Reaction R10119: Glutaryl-[acp] methyl ester + Malonyl-[acyl-carrier protein] <=> 3-Ketopimeloyl-[acp] methyl ester + CO2 + Acyl-carrier protein [EC 2.3.1.179, 2.3.1.41]. Catalysed by 3-oxoacyl-[acyl-carrier-protein] synthase I (fabB, K00647); 3-oxoacyl-[acyl-carrier-protein] synthase II (fabF, OXSM, K09458).
7. 3-Ketopimeloyl-[acp] methyl ester => 3-Hydroxypimeloyl-[acp] methyl ester. Reaction R10120: 3-Ketopimeloyl-[acp] methyl ester + NADPH + H+ <=> 3-Hydroxypimeloyl-[acp] methyl ester + NADP+ [EC 1.1.1.100]. Catalysed by 3-oxoacyl-[acyl-carrier protein] reductase (fabG, OAR1, K00059).
8. 3-Hydroxypimeloyl-[acp] methyl ester => Enoylpimeloyl-[acp] methyl ester. Reaction R10121: 3-Hydroxypimeloyl-[acp] methyl ester <=> Enoylpimeloyl-[acp] methyl ester + H2O [EC 4.2.1.59]. Catalysed by 3-hydroxyacyl-[acyl-carrier-protein] dehydratase (fabZ, K02372).
9. Enoylpimeloyl-[acp] methyl ester => Pimeloyl-[acyl-carrier protein] methyl ester. Reaction R10122: Enoylpimeloyl-[acp] methyl ester + NADPH + H+ <=> Pimeloyl-[acyl-carrier protein] methyl ester + NADP+ [EC 1.3.1.10]. Catalysed by enoyl-[acyl-carrier protein] reductase I (fabI, K00208).
10. Pimeloyl-[acyl-carrier protein] methyl ester => Pimeloyl-[acyl-carrier protein]. Reaction R09725: Pimeloyl-[acyl-carrier protein] methyl ester + H2O <=> Pimeloyl-[acyl-carrier protein] + Methanol [EC 3.1.1.85]. Catalysed by pimeloyl-[acyl-carrier protein] methyl ester esterase (bioH, K02170); pimeloyl-[acyl-carrier protein] methyl ester esterase (bioG, K09789); pimeloyl-[acyl-carrier protein] methyl ester esterase (bioK, K19560); pimeloyl-[acyl-carrier protein] methyl ester esterase (bioJ, K19561).

Reaction sequence 6
1. GTP => 2,5-Diamino-6-(5-phospho-D-ribosylamino)pyrimidin-4(3H)-one. Reaction R00425: GTP + 4 H2O <=> Formate + 2,5-Diamino-6-(5-phospho-D-ribosylamino)pyrimidin-4(3H)-one + 2 Orthophosphate [EC 3.5.4.25]. Catalysed by GTP cyclohydrolase II (ribA, RIB1, K01497); 3,4-dihydroxy 2-butanone 4-phosphate synthase / GTP cyclohydrolase II (ribBA, K14652).
2. 2,5-Diamino-6-(5-phospho-D-ribosylamino)pyrimidin-4(3H)-one => 5-Amino-6-(5'-phosphoribosylamino)uracil. Reaction R03459: 2,5-Diamino-6-(5-phospho-D-ribosylamino)pyrimidin-4(3H)-one + H2O <=> 5-Amino-6-(5'-phosphoribosylamino)uracil + Ammonia [EC 3.5.4.26]. Catalysed by diaminohydroxyphosphoribosylaminopyrimidine deaminase (ribD1, K01498); diaminohydroxyphosphoribosylaminopyrimidine deaminase / 5-amino-6-(5-phosphoribosylamino)uracil reductase (ribD, K11752).
3. 5-Amino-6-(5'-phosphoribosylamino)uracil => 5-Amino-6-(5'-phospho-D-ribitylamino)uracil. Reaction R03458: 5-Amino-6-(5'-phospho-D-ribitylamino)uracil + NADP+ <=> 5-Amino-6-(5'-phosphoribosylamino)uracil + NADPH + H+ [EC 1.1.1.193]. Catalysed by 5-amino-6-(5-phosphoribosylamino)uracil reductase (ribD2, K00082); diaminohydroxyphosphoribosylaminopyrimidine deaminase / 5-amino-6-(5-phosphoribosylamino)uracil reductase (ribD, K11752).
4. 5-Amino-6-(5'-phospho-D-ribitylamino)uracil => 5-Amino-6-(1-D-ribitylamino)uracil. Reaction R07280: 5-Amino-6-(5'-phospho-D-ribitylamino)uracil + H2O <=> 5-Amino-6-(1-D-ribitylamino)uracil + Orthophosphate [EC 3.1.3.104]. Catalysed by FMN hydrolase / 5-amino-6-(5-phospho-D-ribitylamino)uracil phosphatase (FHY1, K20860); FMN hydrolase / 5-amino-6-(5-phospho-D-ribitylamino)uracil phosphatase (ybjI, K20861); FMN hydrolase / 5-amino-6-(5-phospho-D-ribitylamino)uracil phosphatase (yigB, K20862); 5-amino-6-(5-phospho-D-ribitylamino)uracil phosphatase (K21063); 5-amino-6-(5-phospho-D-ribitylamino)uracil phosphatase (ycsE, yitU, K21064); 5-amino-6-(5-phospho-D-ribitylamino)uracil phosphatase (PYRP2, K22912).
5. New starting compound: D-Ribulose 5-phosphate => L-3,4-Dihydroxybutan-2-one 4-phosphate. Reaction R07281: D-Ribulose 5-phosphate <=> L-3,4-Dihydroxybutan-2-one 4-phosphate + Formate [EC 4.1.99.12]. Catalysed by 3,4-dihydroxy 2-butanone 4-phosphate synthase (ribB, RIB3, K02858); 3,4-dihydroxy 2-butanone 4-phosphate synthase / GTP cyclohydrolase II (ribBA, K14652).
6. 5-Amino-6-(1-D-ribitylamino)uracil + L-3,4-Dihydroxybutan-2-one 4-phosphate => 6,7-Dimethyl-8-(D-ribityl)lumazine. Reaction R04457: 5-Amino-6-(1-D-ribitylamino)uracil + L-3,4-Dihydroxybutan-2-one 4-phosphate <=> 6,7-Dimethyl-8-(D-ribityl)lumazine + 2 H2O + Orthophosphate [EC 2.5.1.78]. Catalysed by 6,7-dimethyl-8-ribityllumazine synthase (ribH, RIB4, K00794).
7. 6,7-Dimethyl-8-(D-ribityl)lumazine => Riboflavin. Reaction R00066: 2 6,7-Dimethyl-8-(D-ribityl)lumazine <=> Riboflavin + 5-Amino-6-(1-D-ribitylamino)uracil [EC 2.5.1.9]. Catalysed by riboflavin synthase (ribE, RIB5, K00793).
8. Riboflavin => FMN. Reaction R00549: ATP + Riboflavin <=> ADP + FMN [EC 2.7.1.26]. Catalysed by riboflavin kinase (RFK, FMN1, K00861); riboflavin kinase / FMN adenylyltransferase (ribF, K11753); riboflavin kinase / FMN hydrolase (FHY, K20884).
9. FMN => FAD. Reaction R00161: ATP + FMN <=> Diphosphate + FAD [EC 2.7.7.2]. Catalysed by FAD synthetase (FLAD1, K00953); riboflavin kinase / FMN adenylyltransferase (ribF, K11753); FAD synthetase (RIBF, K22949).

Reaction sequence 7
1. Sulfur-carrier protein => Adenylyl-[sulfur-carrier protein]. Reaction R07459: Sulfur-carrier protein + ATP <=> Adenylyl-[sulfur-carrier protein] + Diphosphate [EC 2.7.7.73, 2.7.7.80]. Catalysed by sulfur carrier protein ThiS adenylyltransferase (thiF, K03148).
2. Adenylyl-[sulfur-carrier protein] => Thiocarboxy-[sulfur-carrier protein]. Reaction R07461: [Enzyme]-S-sulfanylcysteine + Adenylyl-[sulfur-carrier protein] + Reduced acceptor <=> AMP + Thiocarboxy-[sulfur-carrier protein] + [Enzyme]-cysteine + Acceptor [EC 2.8.1.11, 2.8.1.4]. Catalysed by tRNA uracil 4-sulfurtransferase (thiI, K03151).
3. New starting compound: L-Tyrosine => Iminoglycine. Reaction R10246: L-Tyrosine + S-Adenosyl-L-methionine + Reduced acceptor <=> Iminoglycine + 4-Cresol + 5'-Deoxyadenosine + L-Methionine + Acceptor [EC 4.1.99.19]. Catalysed by 2-iminoacetate synthase (thiH, K03150).
4. 1-Deoxy-D-xylulose 5-phosphate + Iminoglycine + Thiocarboxy-[sulfur-carrier protein] => 2-[(2R,5Z)-2-Carboxy-4-methylthiazol-5(2H)-ylidene]ethyl phosphate. Reaction R10247: 1-Deoxy-D-xylulose 5-phosphate + Iminoglycine + Thiocarboxy-[sulfur-carrier protein] <=> 2-[(2R,5Z)-2-Carboxy-4-methylthiazol-5(2H)-ylidene]ethyl phosphate + Sulfur-carrier protein + 2 H2O [EC 2.8.1.10]. Catalysed by thiazole synthase (thiG, K03149).
5. Reaction R09977: 2-[(2R,5Z)-2-Carboxy-4-methylthiazol-5(2H)-ylidene]ethyl phosphate <=> 2-(2-Carboxy-4-methylthiazol-5-yl)ethyl phosphate [EC 5.3.99.10]. Catalysed by thiazole tautomerase (transcriptional regulator TenI) (tenI, K10810).
6. New starting compound: Aminoimidazole ribotide => 4-Amino-2-methyl-5-(phosphooxymethyl)pyrimidine. Reaction R03472: Aminoimidazole ribotide + S-Adenosyl-L-methionine <=> 4-Amino-2-methyl-5-(phosphooxymethyl)pyrimidine + 5'-Deoxyadenosine + L-Methionine + Formate + CO [EC 4.1.99.17]. Catalysed by phosphomethylpyrimidine synthase (thiC, K03147).
7. 4-Amino-2-methyl-5-(phosphooxymethyl)pyrimidine => 4-Amino-5-hydroxymethyl-2-methylpyrimidine diphosphate. Reaction R04509: ATP + 4-Amino-2-methyl-5-(phosphooxymethyl)pyrimidine <=> ADP + 4-Amino-5-hydroxymethyl-2-methylpyrimidine diphosphate [EC 2.7.4.7]. Catalysed by hydroxymethylpyrimidine/phosphomethylpyrimidine kinase / thiaminase (THI20, K00877); hydroxymethylpyrimidine/phosphomethylpyrimidine kinase (thiD, K00941); hydroxymethylpyrimidine kinase / phosphomethylpyrimidine kinase / thiamine-phosphate diphosphorylase (thiDE, K14153); hydroxymethylpyrimidine kinase / phosphomethylpyrimidine kinase / thiamine-phosphate diphosphorylase (thiDN, K21219).
8. 4-Amino-5-hydroxymethyl-2-methylpyrimidine diphosphate + 2-(2-Carboxy-4-methylthiazol-5-yl)ethyl phosphate => Thiamin monophosphate. Reaction R10712: 4-Amino-5-hydroxymethyl-2-methylpyrimidine diphosphate + 2-(2-Carboxy-4-methylthiazol-5-yl)ethyl phosphate <=> Thiamin monophosphate + Diphosphate + CO2 [EC 2.5.1.3]. Catalysed by thiamine-phosphate pyrophosphorylase (thiE, K00788); hydroxymethylpyrimidine kinase / phosphomethylpyrimidine kinase / thiamine-phosphate diphosphorylase (thiDE, K14153); thiamine-phosphate diphosphorylase / hydroxyethylthiazole kinase (THI6, K14154); hydroxymethylpyrimidine kinase / phosphomethylpyrimidine kinase / thiamine-phosphate diphosphorylase (thiDN, K21219); thiamine-phosphate diphosphorylase (thiN, K21220).
9. Thiamin monophosphate => Thiamin diphosphate. Reaction R00617: ATP + Thiamin monophosphate <=> ADP + Thiamin diphosphate [EC 2.7.4.16]. Catalysed by thiamine-monophosphate kinase (thiL, K00946).

Reaction sequence 8
1. Chorismate <=> Isochorismate. Reaction R01717 (menF, PHYLLO), as in step 1 of reaction sequence 2.
2. Isochorismate => 2-Succinyl-5-enolpyruvyl-6-hydroxy-3-cyclohexene-1-carboxylate. Reaction R08165 (menD, PHYLLO), as in step 2 of reaction sequence 2.
3. 2-Succinyl-5-enolpyruvyl-6-hydroxy-3-cyclohexene-1-carboxylate => (1R,6R)-6-Hydroxy-2-succinylcyclohexa-2,4-diene-1-carboxylate. Reaction R08166 (menH, PHYLLO), as in step 3 of reaction sequence 2.
4. (1R,6R)-6-Hydroxy-2-succinylcyclohexa-2,4-diene-1-carboxylate => 2-Succinylbenzoate. Reaction R04031 (menC, PHYLLO), as in step 4 of reaction sequence 2.
5. 2-Succinylbenzoate => 2-Succinylbenzoyl-CoA. Reaction R04030 (menE, AAE14), as in step 5 of reaction sequence 2.
6. 2-Succinylbenzoyl-CoA => 1,4-Dihydroxy-2-naphthoyl-CoA. Reaction R07263 (menB), as in step 6 of reaction sequence 2.
7. 1,4-Dihydroxy-2-naphthoyl-CoA => 1,4-Dihydroxy-2-naphthoate. Reaction R07262 (1,4-dihydroxy-2-naphthoyl-CoA hydrolase, menI), as in step 7 of reaction sequence 2.
8. 1,4-Dihydroxy-2-naphthoate + all-trans-Polyprenyl diphosphate => Demethylmenaquinol. Reaction R10757: all-trans-Polyprenyl diphosphate + 1,4-Dihydroxy-2-naphthoate <=> Demethylmenaquinol + Diphosphate + CO2 [EC 2.5.1.74]. Catalysed by 1,4-dihydroxy-2-naphthoate polyprenyltransferase (menA, K02548).
9. Demethylmenaquinol => Menaquinol. Reaction R09736: Demethylmenaquinol + S-Adenosyl-L-methionine <=> Menaquinol + S-Adenosyl-L-homocysteine [EC 2.1.1.163]. Catalysed by demethylmenaquinone methyltransferase / 2-methoxy-6-polyprenyl-1,4-benzoquinol methylase (ubiE, K03183).

Reaction sequence 9
1. Chorismate <=> 4-Hydroxybenzoate. Reaction R01302: 4-Hydroxybenzoate + Pyruvate <=> Chorismate [EC 4.1.3.40]. Catalysed by chorismate lyase (ubiC, K03181); chorismate lyase / 3-hydroxybenzoate synthase (xanB2, K18240).
2. 4-Hydroxybenzoate + all-trans-Polyprenyl diphosphate => 4-Hydroxy-3-polyprenylbenzoate. Reaction R05000: all-trans-Polyprenyl diphosphate + 4-Hydroxybenzoate <=> 4-Hydroxy-3-polyprenylbenzoate + Diphosphate [EC 2.5.1.39]. Catalysed by 4-hydroxybenzoate polyprenyltransferase (ubiA, K03179); 4-hydroxybenzoate polyprenyltransferase (COQ2, K06125).
3. 4-Hydroxy-3-polyprenylbenzoate => 2-Polyprenylphenol. Reaction R04985: 2-Polyprenylphenol + CO2 <=> 4-Hydroxy-3-polyprenylbenzoate [EC 4.1.1.98]. Catalysed by 4-hydroxy-3-polyprenylbenzoate decarboxylase (ubiD, K03182); flavin prenyltransferase (ubiX, bsdB, K03186).
4. 2-Polyprenylphenol => 2-Polyprenyl-6-hydroxyphenol. Reaction R08768: 2-Polyprenylphenol + NADPH + H+ + Oxygen <=> 2-Polyprenyl-6-hydroxyphenol + NADP+ + H2O [EC 1.14.13.240, 1.14.13.-]. Catalysed by 2-polyprenylphenol 6-hydroxylase (ubiI, K18800).
5. 2-Polyprenyl-6-hydroxyphenol => 2-Polyprenyl-6-methoxyphenol. Reaction R08769: 2-Polyprenyl-6-hydroxyphenol + S-Adenosyl-L-methionine <=> 2-Polyprenyl-6-methoxyphenol + S-Adenosyl-L-homocysteine [EC 2.1.1.222]. Catalysed by 2-polyprenyl-6-hydroxyphenyl methylase / 3-demethylubiquinone-9 3-methyltransferase (ubiG, K00568).
6. 2-Polyprenyl-6-methoxyphenol => 2-Methoxy-6-all-trans-polyprenyl-1,4-benzoquinol. Reaction R12658: 2-Polyprenyl-6-methoxyphenol + Oxygen <=> 2-Methoxy-6-all-trans-polyprenyl-1,4-benzoquinol + H2O [EC 1.14.13.-]. Catalysed by 2-octaprenyl-6-methoxyphenol hydroxylase (ubiH, K03185).
7. 2-Methoxy-6-all-trans-polyprenyl-1,4-benzoquinol => 5-Methoxy-2-methyl-3-(all-trans-polyprenyl)benzene-1,4-diol. Reaction R09737: S-Adenosyl-L-methionine + 2-Methoxy-6-all-trans-polyprenyl-1,4-benzoquinol <=> S-Adenosyl-L-homocysteine + 5-Methoxy-2-methyl-3-(all-trans-polyprenyl)benzene-1,4-diol [EC 2.1.1.201]. Catalysed by demethylmenaquinone methyltransferase / 2-methoxy-6-polyprenyl-1,4-benzoquinol methylase (ubiE, K03183); 2-methoxy-6-polyprenyl-1,4-benzoquinol methylase (COQ5, K06127).
8. 5-Methoxy-2-methyl-3-(all-trans-polyprenyl)benzene-1,4-diol => 3-Demethylubiquinol. Reaction R12067: 5-Methoxy-2-methyl-3-(all-trans-polyprenyl)benzene-1,4-diol + Reduced acceptor + Oxygen <=> 3-Demethylubiquinol + Acceptor + H2O [EC 1.14.99.60]. Catalysed by 3-demethoxyubiquinol 3-hydroxylase (ubiF, K03184); 3-demethoxyubiquinol 3-hydroxylase (coq7, K06134).
9. 3-Demethylubiquinol => Ubiquinol. Reaction R12657: S-Adenosyl-L-methionine + 3-Demethylubiquinol <=> S-Adenosyl-L-homocysteine + Ubiquinol [EC 2.1.1.64]. Catalysed by 2-polyprenyl-6-hydroxyphenyl methylase / 3-demethylubiquinone-9 3-methyltransferase (ubiG, K00568).

Reaction sequence 10
1. Cob(II)yrinate a,c diamide => Adenosyl cobyrinate a,c diamide. Reaction R12184: 2 ATP + 2 Cob(II)yrinate a,c diamide + [Reduced NADPH---hemoprotein reductase] <=> 2 Triphosphate + 2 Adenosyl cobyrinate a,c diamide + [Oxidized NADPH---hemoprotein reductase] [EC 2.5.1.17]. Catalysed by cob(I)alamin adenosyltransferase (MMAB, pduO, K00798); cob(I)alamin adenosyltransferase (cobA, btuR, K19221).
2. Adenosyl cobyrinate a,c diamide => Adenosyl cobyrinate hexaamide. Reaction R05225: Adenosyl cobyrinate a,c diamide + 4 L-Glutamine + 4 ATP + 4 H2O <=> Adenosyl cobyrinate hexaamide + 4 L-Glutamate + 4 Orthophosphate + 4 ADP [EC 6.3.5.10]. Catalysed by adenosylcobyric acid synthase (cobQ, cbiP, K02232).

The pathway described above: Biosynthesis of cofactors
KEGG reference pathway map01240
Class: Pathway map
